A regulatory mechanism of nectin-4 for the regulation of the prolactin receptor activation and signaling
Nectin-4 co-stimulates the prolactin receptor by interacting with SOCS1 and inhibiting its activity on the JAK2-STAT5a signaling pathway. Masahiro Maruoka, et al. J Biol Chem. 2017 Apr 28;292(17):6895-6909. PMC5409460, F10

A regulatory mechanism of nectin-4 for the regulation of the prolactin receptor activation and signaling. See “Discussion” for details. TJ, tight junction; AJ, adherens junction; DS, desmosome; HDS, hemidesmosome.

Text mining of the figure suggests these Homo sapiens genes: STAT5A, SOCS1, STAT5B, NECTIN4, PAFAH1B1, NECTIN1, SLC16A2, JAK2
